EC 1.11.2.8: L-tryptophan 5-peroxygenase

Reaction catalysed:
- L-tryptophan + H2O2 = 5-hydroxy-L-tryptophan + H2O
Other names: bacterial tryptophan 5-hydroxylase
Comments:
- The enzyme from the bacterium Actinomadura luzonensis is involved in the biosynthesis of the antitumor and antiviral depsipeptide luzopeptin A.
- Contains a heme b cofactor.
- The enzyme can use O2 (and ascorbate) instead of H2O2, but the reaction with H2O2 is at least two orders of magnitude faster.
- cf. EC 1.14.16.4.
Class: Oxidoreductases (EC 1.-.-.-) > Acting on a peroxide as acceptor (EC 1.11.-.-) > With H2O2 as acceptor, one oxygen atom of which is incorporated into the product (EC 1.11.2.-)
Rhea reactions: L-tryptophan + H2O2 = 5-hydroxy-L-tryptophan + H2O (RHEA:84771); L-ascorbate + L-tryptophan + O2 = 5-hydroxy-L-tryptophan + L-dehydroascorbate + H2O (RHEA:84775)
Cofactors recorded on its proteins: heme b (1)

Swiss-Prot proteins (1 in 1 organisms):
- Actinomadura luzonensis: luz15 (A0ABT0FV19)
